MNXR117783: RXN-12873.c

Reaction: 4-O-oxalyl-L-threonate + H(+) = cyclic- 3,4-O-oxalyl-L-threonate + H2O
Mass and charge balanced.
Compounds:
- 4-O-oxalyl-L-threonate (MNXM10231; metacycM:CPD-13911), C6H6O8, charge -2, SMILES O=C([O-])C(=O)OCC(O)C(O)C(=O)[O-]
- H(+) (MNXM1; mnx:PROTON), H, charge 1, SMILES [H+]
- cyclic- 3,4-O-oxalyl-L-threonate (MNXM11221; metacycM:CPD-13910), C6H5O7, charge -1, SMILES O=C1OCC(C(O)C(=O)[O-])OC1=O
- H2O (WATER; mnx:WATER), H2O, charge 0, SMILES [H]O[H]

The same reaction in each source database:
- MetaCyc RXN-12873: cyclic- 3,4-O-oxalyl-L-threonate + H2O => 4-O-oxalyl-L-threonate + H+
- ModelSEED rxn23221 (RXN-12873.c): H2O + 3,4-cyclic oxalyl theronolactone = H+ + 4-O-oxalyl-L-threonate
